# yvrC to yvqK operon

Organism: Bacillus subtilis 168
Source: SubtiWiki

Genes in order:
1. yvrC (BSU_33180): ABC transporter (binding protein)
2. yvrB (BSU_33170): ABC transporter (membrane domain)
3. yvrA (BSU_33160): ABC transporter (ATP binding domain)
4. yvqK (BSU_33150): ATP:cob(I)alamin adenosyltransferase

Termination: B12 riboswitch
